Complex: 3M complex
Organism: Homo sapiens
Source: CORUM
Cell line: 293T cells
Purification: coimmunoprecipitation; molecular sieving
Reference: PMID 24793695
Synonyms: CUL7-CCDC8-OBSL1-CUL9-p53-ROC1-FBXW8 complex
Functions: microtubule cytoskeleton organization
Disease: Besides CUL7, two additional genes, OBSL1 and CCDC8, have been foundto be mutated in 3M syndrome. These three genes are mutated in a mutually exclusive manner, with CUL7 being the most frequently mutated (~65%), followed by OBSL1 (~30%) and CCDC8 (~5%).

Subunits (7):
- CUL7 (cullin 7): Cullin-7
- FBXW8 (F-box and WD repeat domain containing 8): F-box/WD repeat-containing protein 8
- RBX1 (ring-box 1): E3 ubiquitin-protein ligase RBX1
- OBSL1 (obscurin like cytoskeletal adaptor 1): Obscurin-like protein 1
- TP53 (tumor protein p53): Cellular tumor antigen p53
- CUL9 (cullin 9): Cullin-9
- CCDC8 (coiled-coil domain containing 8 subunit of 3M complex): Coiled-coil domain-containing protein 8
